# Zur regulon

Organism: Rhodococcus sp. RHA1
Source: RegPrecise 3
Regulator type: Transcription factor
Regulation mode: repressor
Size: 16 genes in 6 operons
Method: comparative genomics reconstruction; positions are relative to the first gene's start codon

Regulated operons:
- znuC2. Site: TAACGATAATGATTGTCGTAA at -8 (score 5.7). Genes: znuC2 (RHA1_ro02545): Zinc ABC transporter, ATP-binding protein ZnuC.
- rpmB2-rpmG2-rpsN2-rpsR2. Sites: TTTCGATAACGATTGTCATTA at -117 (score 5.7); TGTCGAAAATGATTGTCATCA at -63 (score 5.8). Genes: rpmB2 (RHA1_ro05617): LSU ribosomal protein L28p; rpmG2 (RHA1_ro05616): LSU ribosomal protein L33p; rpsN2 (RHA1_ro05615): SSU ribosomal protein S14p (S29e); rpsR2 (RHA1_ro05614): SSU ribosomal protein S18p.
- znuA-znuC-znuB. Site: CAACGGTAACGGTTTCCAATA at -55 (score 5). Genes: znuA (RHA1_ro04479): Zinc ABC transporter, periplasmic-binding protein ZnuA; znuC (RHA1_ro04478): Zinc ABC transporter, ATP-binding protein ZnuC; znuB (RHA1_ro04477): Zinc ABC transporter, inner membrane permease protein ZnuB.
- yciC3. Site: TAATGAAAACAGTTATCATTT at -25 (score 5.2). Genes: yciC3 (RHA1_ro05533): Putative metal chaperone, involved in Zn homeostasis, GTPase of COG0523 family.
- znuB2-ROP_22710-znuA2-nfa23280. Sites: CTTTGACAACCGTTTGCAATA at -47 (score 4.7); TTACGACAATCATTATCGTTA at -31 (score 5.7). Genes: znuB2 (RHA1_ro02546): Zinc ABC transporter, inner membrane permease protein ZnuB; ROP_22710 (RHA1_ro02547): WD40/YVTN repeat-like-containing domain; znuA2 (RHA1_ro02548): Zinc ABC transporter, periplasmic-binding protein ZnuA; nfa23280 (RHA1_ro02549): WD40/YVTN repeat-like-containing domain.
- yciC-rpmE2-rpmF2. Sites: TGATGACAATCATTTTCGACA at -83 (score 5.8); TAATGACAATCGTTATCGAAA at -29 (score 5.7). Genes: yciC (RHA1_ro05618): Putative metal chaperone, involved in Zn homeostasis, GTPase of COG0523 family; rpmE2 (RHA1_ro05619): LSU ribosomal protein L31p; rpmF2 (RHA1_ro05620): LSU ribosomal protein L32p.

Biological process: Zinc homeostasis
Effector: Zinc ion, (Zn2+)
Regulator family: FUR
Regulator locus tag: RHA1_ro01222
Regulog: Zur - Nocardiaceae
